BID (BH3 interacting domain death agonist)
Signalling relations curated in SPIKE. Organism: Homo sapiens.

- Member of: BH3 fam (family)
- Upstream: CAPN2 activates (+) BID by proteolytic processing [Gil-Parrado 2002, PMID 12000759]
- Upstream: CAPN1 activates (+) BID by proteolytic processing [Gil-Parrado 2002, PMID 12000759]
- Upstream: CASP10 activates (+) BID by proteolytic processing [Fischer 2006, PMID 16186808]
- Upstream: CASP2 activates (+) BID by proteolytic processing [Guo 2002, PMID 11832478]
- Upstream: ATM activates (+) BID by phosphorylation [Kamer 2005, PMID 16122426] [Zinkel 2005, PMID 16122425] [Zinkel 2008, PMID 18662573]
- Upstream: TP53 activates (+) BID by transcription regulation [Riley 2008, PMID 18431400] [Sax 2002, PMID 12402042]
- Upstream: ATM regulates (effect not stated) BID by phosphorylation [Matsuoka 2007, PMID 17525332]
- Upstream: CASP8 activates (+) BID by proteolytic processing [Li 1998, PMID 9727492] [Luo 1998, PMID 9727491]
- Upstream: ZBTB16 regulates (effect not stated) BID by transcription regulation [Parrado 2004, PMID 14769944]
- Upstream: CK2 inhibits (-) the regulation of BID by CASP8 by phosphorylation, acting on BID [Desagher 2001, PMID 11583622]
- Upstream: CTSL activates (+) BID by transcription regulation [Cirman 2004, PMID 14581476]
- Upstream: CTSH activates (+) BID by proteolytic processing [Cirman 2004, PMID 14581476]
- Upstream: CTSK activates (+) BID by proteolytic processing [Cirman 2004, PMID 14581476]
- Upstream: CTSS activates (+) BID by proteolytic processing [Cirman 2004, PMID 14581476]
- Upstream: CTSB activates (+) BID by proteolytic processing [Cirman 2004, PMID 14581476]
- Upstream: GZMB activates (+) BID by proteolytic processing [Heibein 2000, PMID 11085742]
- Upstream: TNFR1-TNF ALPHA activates (+) BID by physical interaction [Malhi 2008, PMID 18471544]
- Upstream: MAPK8 activates (+) BID [Wei 2008, PMID 18594987]
- Downstream: BID activates (+) BAK1 by physical interaction [Wei 2000, PMID 10950869]
- Downstream: BID activates (+) BAX by physical interaction [Cartron 2004, PMID 15574335]
- Downstream: BID inhibits (-) BCL2L2 by physical interaction [Chen 2005, PMID 15694340]
- Downstream: BID inhibits (-) BCL2L1 by physical interaction [Li 1998, PMID 9727492] [Chen 2005, PMID 15694340]
- Downstream: BID activates (+) DIABLO by indirect. Arnon comment: Inserted by unknown submitter to the data. As even the transmitter himself knows that the mechanism is indirect I simply lowered the integrity level. [Jin 2005, PMID 15725726]
- Downstream: BID regulates (effect not stated) CYCS by indirect. Extracted automatically from Kegg XML filespath:hsa04210
- Interacts with: BCL2 (Y2H) [PMID 17145710]; MCL1 (Y2H) [PMID 17145710]; BCL2L1 (IP) [PMID 16189514]; CAPN1 (IP) [PMID 16189514]; CASP2 (IP) [PMID 16189514]; BCL2L2 (Y2H) [PMID 17145710]; YWHAB [PMID 12871587]; BCL2A1 (IP) [PMID 16189514]; BAK1 (Y2H) [PMID 17145710]; BAX [PMID 10949027]